Pyridoxine 5'-phosphate biosynthesis in Prochlorococcus marinus (strain MIT 9313)

Class: Cofactor biosynthesis

Sub-pathway: pyridoxine 5'-phosphate from D-erythrose 4-phosphate
Step 5 of 5: Pyridoxine 5'-phosphate synthase, gene pdxJ (PMT_1091), UniProt Q7V6Q5, EC 2.6.99.2
  3-amino-2-oxopropyl phosphate + 1-deoxy-D-xylulose 5-phosphate = pyridoxine 5'-phosphate + phosphate + 2 H2O + H(+) [RHEA:15265]
  Location: Cytoplasm
  Function: Catalyzes the complicated ring closure reaction between the two acyclic compounds 1-deoxy-D-xylulose-5-phosphate (DXP) and 3-amino-2-oxopropyl phosphate (1-amino-acetone-3-phosphate or AAP) to form pyridoxine 5'-phosphate (PNP) and inorganic phosphate.
  Evidence for the pathway: by sequence model
